Salinomycin biosynthetic gene cluster (DoBISCUIT) (part 1 of 2)

Organism: Streptomyces albus; strain XM211

Genes, in cluster order
- Salino3_00010 (Salino3_00010, JN033543 694-239, -): 
- Salino3_00020 (Salino3_00020, JN033543 1201-824, -): 
- Salino3_00030 (Salino3_00030, JN033543 1418-1918, +): 
- Salino3_00040 (Salino3_00040, JN033543 2137-2913, +): 
- Salino3_00050 (Salino3_00050, JN033543 2910-4139, +): 
- Salino3_00060 (Salino3_00060, JN033543 5267-4218, -): 
- Salino3_00070 (Salino3_00070, JN033543 5560-7008, +): 
- Salino3_00080 (Salino3_00080, JN033543 7005-8204, +): 
- Salino3_00090 (JN033543 9460-8477, -): hypothetical protein. 5.4 hypothetical protein
  note: Orf9
  PMID 22156425: Cloning and characterization of the polyether salinomycin biosynthesis gene cluster of Streptomyces albus XM211. (Appl Environ Microbiol. , 2012) Curator's comment: polyetherに特異的なepoxidaseの配列に基づいた縮重プライマーを用いて、Streptomyces albus XM211からsalinomycin(sln)生合成gene clusterを同定。 Orf9 (327aa) : Regulatory protein 配列解析のみ。 salinomycin生合成におそらく関連しないORFとして挙げられている(Table S3)。 Related Reference ACC H1ZZS9 NITE Salino_00870 PmId PMID 22076845: A late-stage intermediate in salinomycin biosynthesis is revealed by specific mutation in the biosynthetic gene cluster. (Chembiochem. , 2012) Curator's comment: 配列は[H6D565]と全く同じ。株違い。 monC gene-based hybridisation probeを使って、Streptomyces albus DSM 41398からsalinomycin(sal)生合成gene clusterを同定。 salN (327aa) : putative regulator 詳細記載なし。 PKSの上流はsalNまでがsal clusterに属するとされている。
- Salino3_00100 (JN033543 10037-10519, +): hypothetical protein. 5.4 hypothetical protein
  note: Orf10
  PMID 22156425: Cloning and characterization of the polyether salinomycin biosynthesis gene cluster of Streptomyces albus XM211. (Appl Environ Microbiol. , 2012) Curator's comment: polyetherに特異的なepoxidaseの配列に基づいた縮重プライマーを用いて、Streptomyces albus XM211からsalinomycin(sln)生合成gene clusterを同定。 Orf10 (160aa) : Transcriptional regulator, TrmB 配列解析のみ。 salinomycin生合成におそらく関連しないORFとして挙げられている(Table S3)。 Related Reference ACC H1ZZT0 NITE Salino_00880 PmId PMID 22076845: A late-stage intermediate in salinomycin biosynthesis is revealed by specific mutation in the biosynthetic gene cluster. (Chembiochem. , 2012) Curator's comment: 配列は[H1ZZT0]と全く同じ。株違い。 monC gene-based hybridisation probeを使って、Streptomyces albus DSM 41398からsalinomycin(sal)生合成gene clusterを同定。 salO (160aa) : putative regulator 詳細記載なし。
- Salino3_00110 (JN033543 12329-10611, -): putative 3-hydroxyacyl-CoA dehydrogenase putative beta-keto-reductase. ethylmalonyl-CoA; 2.1 modification addition of extender units; EC 1.1.1.35
  note: Orf11
  PMID 22156425: Cloning and characterization of the polyether salinomycin biosynthesis gene cluster of Streptomyces albus XM211. (Appl Environ Microbiol. , 2012) Curator's comment: polyetherに特異的なepoxidaseの配列に基づいた縮重プライマーを用いてStreptomyces albus XM211からsalinomycin(sln)生合成gene clusterを同定。 Orf11 (572aa) : 3-Hydroxybutyryl-CoA dehydrogenase orf11を置換して不活化するとsalinomycin収量がwildの10%になった。 よってbutyrate伸長unitsの供給を通してsalinomycin生合成に関連すると示唆される。 Related Reference ACC P52041 PmId PMID 8655474: Cloning, sequencing, and expression of clustered genes encoding beta-hydroxybutyryl-coenzyme A (CoA) dehydrogenase, crotonase, and butyryl-CoA dehydrogenase from Clostridium acetobutylicum ATCC 824. (J Bacteriol. , 1996) Curator's comment: Blast 82nd, 2hsp: N末側33%, C末側41% Clostridium acetobutylicum_hbd 3-hydroxybutyryl-CoA dehydrogenase(EC 1.1.1.157) BCS (butyryl-CoA synthesis) operon (crt-bcd-etfB-etfA-hbd)のクローニングとシークエンス。 crt geneの上流にあるプロモーターによって制御される。transcriptional unitであることを確認。 BCS operonをE. coliで過剰発現。 crotonase, beta-hydroxybutyryl-CoA dehydrogenase activity確認。 BCS operonをC. acetobutylicum で発現。 crotonase, beta-hydroxybutyryl-CoA dehydrogenase, butyryl-CoA dehydrogenase activity上昇。 ACC H1ZZT1 NITE Salino_00890 PmId PMID 22076845: A late-stage intermediate in salinomycin biosynthesis is revealed by specific mutation in the biosynthetic gene cluster. (Chembiochem. , 2012) Curator's comment: 配列は[H6D567]と全く同じ。株違い。 monC gene-based hybridisation probeを使って、Streptomyces albus DSM 41398からsalinomycin(sal)生合成gene
- Salino3_00120 (JN033543 13354-12326, -): putative acyltransferase. 5.1 general function
  note: Orf12
  PMID 22156425: Cloning and characterization of the polyether salinomycin biosynthesis gene cluster of Streptomyces albus XM211. (Appl Environ Microbiol. , 2012) Curator's comment: polyetherに特異的なepoxidaseの配列に基づいた縮重プライマーを用いてStreptomyces albus XM211からsalinomycin(sln)生合成gene clusterを同定。 Orf12 (342aa) : 3-Oxoacyl-(acyl-carrier-protein) synthase III Lasalocid clusterの同定論文を引用し、butyrate伸長unitsの供給に関連すると述べている。 orf12を置換して不活化するとsalinomycin収量がwildの36%になった。 Related Reference ACC P68795 PmId PMID 11959561: Purification, characterization, and identification of novel inhibitors of the beta-ketoacyl-acyl carrier protein synthase III (FabH) from Staphylococcus aureus. (Antimicrob Agents Chemother. , 2002) Curator's comment: 334th, id37%, 2e-57 Staphylococcus aureus_fabH Beta-ketoacyl-ACP synthase III fabH の遺伝子をクローニング、精製し、諸性質を調べている。FabHはhomodimeric structureで、malonyl-ACPに対してのKm値(1.76±0.40μM)と共に、acetyl-CoA, butyryl-CoA, isobutyryl-CoAに対して活性を持つことが示されている。 ACC H1ZZT2 NITE Salino_00900 PmId PMID 22076845: A late-stage intermediate in salinomycin biosynthesis is revealed by specific mutation in the biosynthetic gene cluster. (Chembiochem. , 2012) Curator's comment: 配列は[H6D568]と全く同じ。株違い。 monC gene-based hybridisation probeを使ってsalinomycin(sal)生合成gene clusterを同定。 salQ (342aa) : putative 3-oxoacyl-(acyl carrier protein) synthase 配列解析のみ。 salinomycin生合成における役割は不明。
- slnA1 (Salino3_00130, JN033543 13658-28435, +): polyketide synthase. 1.1 PKS
  note: SlnA1
  modules and substrates: 0 malonyl-CoA; 1 ethylmalonyl-CoA; 2 malonyl-CoA
  domain order (lower case is inactive): KSQ - AT - ACP - KS - AT - DH - KR - ACP - KS - AT - DH - ER - KR - ACP
  PMID 22156425: Cloning and characterization of the polyether salinomycin biosynthesis gene cluster of Streptomyces albus XM211. (Appl Environ Microbiol. , 2012) Curator's comment: polyetherに特異的なepoxidaseの配列に基づいた縮重プライマーを用いてStreptomyces albus XM211からsalinomycin(sln)生合成gene clusterを同定。 SlnA1 (4,925aa) : PKS Loading : KSQ-ATa-ACP Module 1 : KS-ATb-DH-KR-ACP Module 2 : KS-ATa-DH-ER-KR-ACP Related Reference ACC H1ZZT3 NITE Salino_00910 PmId PMID 22076845: A late-stage intermediate in salinomycin biosynthesis is revealed by specific mutation in the biosynthetic gene cluster. (Chembiochem. , 2012) Curator's comment: 配列は[H6D569]と全く同じ。株違い。 monC gene-based hybridisation probeを使って、Streptomyces albus DSM 41398からsalinomycin(sal)生合成gene clusterを同定。 salAI (4925aa): polyketide synthase KSQ, AT, ACP, KS, AT, DH, KR ACP, KS, AT, DH, ER, KR, ACP loading moduleは、malonyl-thioester decarboxylase (KSQ domain), malonyl-CoA-specific acyltransferase (AT), ACPから成る。
- slnA2 (Salino3_00140, JN033543 28468-40221, +): polyketide synthase. 1.1 PKS
  note: SlnA2
  modules and substrates: 3 methylmalonyl-CoA; 4 malonyl-CoA
  domain order (lower case is inactive): KS - AT - DH - KR - ACP - KS - AT - DH - ER - KR - ACP
  PMID 22156425: Cloning and characterization of the polyether salinomycin biosynthesis gene cluster of Streptomyces albus XM211. (Appl Environ Microbiol. , 2012) Curator's comment: polyetherに特異的なepoxidaseの配列に基づいた縮重プライマーを用いてStreptomyces albus XM211からsalinomycin(sln)生合成gene clusterを同定。 SlnA2 (3,917aa) : PKS Module 3 : KS-ATp-DH-KR-ACP Module 4 : KS-ATa-DH-ER-KR-ACP Related Reference ACC H1ZZT4 NITE Salino_00920 PmId PMID 22076845: A late-stage intermediate in salinomycin biosynthesis is revealed by specific mutation in the biosynthetic gene cluster. (Chembiochem. , 2012) Curator's comment: 配列は[H6D570]と全く同じ。株違い。 monC gene-based hybridisation probeを使って、Streptomyces albus DSM 41398からsalinomycin(sal)生合成gene clusterを同定。 salAII (3917aa): polyketide synthase KS, AT, DH, KR, ACP, KS, AT, DH, ER, KR, ACP
- slnA3 (Salino3_00150, JN033543 40244-48322, +): polyketide synthase. 1.1 PKS
  note: SlnA3
  modules and substrates: 5 malonyl-CoA; 6 malonyl-CoA
  domain order (lower case is inactive): KS - AT - ACP - KS - AT - KR - ACP
  PMID 22156425: Cloning and characterization of the polyether salinomycin biosynthesis gene cluster of Streptomyces albus XM211. (Appl Environ Microbiol. , 2012) Curator's comment: polyetherに特異的なepoxidaseの配列に基づいた縮重プライマーを用いてStreptomyces albus XM211からsalinomycin(sln)生合成gene clusterを同定。 SlnA3 (2,692aa) : PKS Module 5 : KS-ATa-ACP Module 6 : KS-ATa-KR-ACP Related Reference ACC H1ZZT5 NITE Salino_00930 PmId PMID 22076845: A late-stage intermediate in salinomycin biosynthesis is revealed by specific mutation in the biosynthetic gene cluster. (Chembiochem. , 2012) Curator's comment: 配列は[H6D571]と全く同じ。株違い。 monC gene-based hybridisation probeを使って、Streptomyces albus DSM 41398からsalinomycin(sal)生合成gene clusterを同定。 salAIII (2692aa): polyketide synthase KS, AT, ACP, KS, AT, KR, ACP 構造上必要なmodule 6のDH domainがない。
- slnA4 (Salino3_00160, JN033543 48450-53378, +): polyketide synthase. 1.1 PKS
  note: SlnA4
  modules and substrates: 7 methylmalonyl-CoA
  domain order (lower case is inactive): KS - AT - kr - ACP
  PMID 22156425: Cloning and characterization of the polyether salinomycin biosynthesis gene cluster of Streptomyces albus XM211. (Appl Environ Microbiol. , 2012) Curator's comment: polyetherに特異的なepoxidaseの配列に基づいた縮重プライマーを用いてStreptomyces albus XM211からsalinomycin(sln)生合成gene clusterを同定。 SlnA4 (1,642aa) : PKS Module 7 : KS-ATp-KRa-ACP KRa = inactive domain Related Reference ACC H1ZZT6 NITE Salino_00940 PmId PMID 22076845: A late-stage intermediate in salinomycin biosynthesis is revealed by specific mutation in the biosynthetic gene cluster. (Chembiochem. , 2012) Curator's comment: 配列は[H6D572]と全く同じ。株違い。 monC gene-based hybridisation probeを使って、Streptomyces albus DSM 41398からsalinomycin(sal)生合成gene clusterを同定。 salAIV (1642aa): polyketide synthase KS, AT, KR, ACP module 7のKR domainはactive-site residues Tyr150 and Asn154がそれぞれPhe and Serによって置換されているので実際にはinactiveであるようだ。
- slnA5 (Salino3_00170, JN033543 53431-64683, +): polyketide synthase. 1.1 PKS
  note: SlnA5
  modules and substrates: 8 methylmalonyl-CoA; 9 ethylmalonyl-CoA
  domain order (lower case is inactive): KS - AT - DH - ER - KR - ACP - KS - AT - KR - ACP
  PMID 22156425: Cloning and characterization of the polyether salinomycin biosynthesis gene cluster of Streptomyces albus XM211. (Appl Environ Microbiol. , 2012) Curator's comment: polyetherに特異的なepoxidaseの配列に基づいた縮重プライマーを用いてStreptomyces albus XM211からsalinomycin(sln)生合成gene clusterを同定。 SlnA5 (3,750aa) : PKS Module 8 : KS-ATp-DH-ER-KR-ACP Module 9 : KS-ATb-KR-ACP Related Reference ACC H1ZZT7 NITE Salino_00950 PmId PMID 22076845: A late-stage intermediate in salinomycin biosynthesis is revealed by specific mutation in the biosynthetic gene cluster. (Chembiochem. , 2012) Curator's comment: 配列は[H6D573]と全く同じ。株違い。 monC gene-based hybridisation probeを使って、Streptomyces albus DSM 41398からsalinomycin(sal)生合成gene clusterを同定。 salAV (3750aa): polyketide synthase KS, AT, DH, ER, KR, ACP, KS, AT, KR, ACP
- slnA6 (Salino3_00180, JN033543 64798-69105, +): polyketide synthase. 1.1 PKS
  note: SlnA6
  modules and substrates: 10 methylmalonyl-CoA
  domain order (lower case is inactive): KS - AT - DH - ACP
  PMID 22156425: Cloning and characterization of the polyether salinomycin biosynthesis gene cluster of Streptomyces albus XM211. (Appl Environ Microbiol. , 2012) Curator's comment: polyetherに特異的なepoxidaseの配列に基づいた縮重プライマーを用いてStreptomyces albus XM211からsalinomycin(sln)生合成gene clusterを同定。 SlnA6 (1,435aa) : PKS Module 10 : KS-ATp-DH*-ACP DH* = redundant domain Related Reference ACC H1ZZT8 NITE Salino_00960 PmId PMID 22076845: A late-stage intermediate in salinomycin biosynthesis is revealed by specific mutation in the biosynthetic gene cluster. (Chembiochem. , 2012) Curator's comment: 配列は[H6D574]と全く同じ。株違い。 monC gene-based hybridisation probeを使って、Streptomyces albus DSM 41398からsalinomycin(sal)生合成gene clusterを同定。 salAVI (1435aa): polyketide synthase KS, AT, DH, ACP
- slnA7 (Salino3_00190, JN033543 69148-74082, +): polyketide synthase. 1.1 PKS
  note: SlnA7
  modules and substrates: 11 methylmalonyl-CoA
  domain order (lower case is inactive): KS - AT - KR - ACP
  PMID 22156425: Cloning and characterization of the polyether salinomycin biosynthesis gene cluster of Streptomyces albus XM211. (Appl Environ Microbiol. , 2012) Curator's comment: polyetherに特異的なepoxidaseの配列に基づいた縮重プライマーを用いてStreptomyces albus XM211からsalinomycin(sln)生合成gene clusterを同定。 SlnA7 (1,644aa) : PKS Module 11 : KS-ATp-KR-ACP Related Reference ACC H1ZZT9 NITE Salino_00970 PmId PMID 22076845: A late-stage intermediate in salinomycin biosynthesis is revealed by specific mutation in the biosynthetic gene cluster. (Chembiochem. , 2012) Curator's comment: 配列は[H6D575]と全く同じ。株違い。 monC gene-based hybridisation probeを使って、Streptomyces albus DSM 41398からsalinomycin(sal)生合成gene clusterを同定。 salAVII (1644aa): polyketide synthase KS, AT, KR, ACP
- slnA8 (Salino3_00200, JN033543 74150-85324, +): polyketide synthase. 1.1 PKS
  note: SlnA8
  modules and substrates: 12 methylmalonyl-CoA; 13 malonyl-CoA
  domain order (lower case is inactive): KS - AT - KR - ACP - KS - AT - DH - ER - KR - ACP
  PMID 22156425: Cloning and characterization of the polyether salinomycin biosynthesis gene cluster of Streptomyces albus XM211. (Appl Environ Microbiol. , 2012) Curator's comment: polyetherに特異的なepoxidaseの配列に基づいた縮重プライマーを用いてStreptomyces albus XM211からsalinomycin(sln)生合成gene clusterを同定。 SlnA8 (3,724aa) : PKS Module 12 : KS-ATp-KR-ACP Module 13 : KS-ATa-DH-ER-KR-ACP Related Reference ACC H1ZZU0 NITE Salino_00980 PmId PMID 22076845: A late-stage intermediate in salinomycin biosynthesis is revealed by specific mutation in the biosynthetic gene cluster. (Chembiochem. , 2012) Curator's comment: 配列は[H6D576]と全く同じ。株違い。 monC gene-based hybridisation probeを使って、Streptomyces albus DSM 41398からsalinomycin(sal)生合成gene clusterを同定。 salAVIII (3724aa): polyketide synthase KS, AT, KR, ACP, KS, AT, DH, ER, KR, ACP
- slnA9 (Salino3_00210, JN033543 85352-92290, +): polyketide synthase. 1.1 PKS
  note: SlnA9
  modules and substrates: 14 ethylmalonyl-CoA; 15
  domain order (lower case is inactive): KS - AT - KR - ACP - KS
  PMID 22156425: Cloning and characterization of the polyether salinomycin biosynthesis gene cluster of Streptomyces albus XM211. (Appl Environ Microbiol. , 2012) Curator's comment: polyetherに特異的なepoxidaseの配列に基づいた縮重プライマーを用いてStreptomyces albus XM211からsalinomycin(sln)生合成gene clusterを同定。 SlnA9 (2,312aa) : PKS Module 14 : KS-ATb-KR-ACP KS : KSX Related Reference ACC H1ZZU1 NITE Salino_00990 PmId PMID 22076845: A late-stage intermediate in salinomycin biosynthesis is revealed by specific mutation in the biosynthetic gene cluster. (Chembiochem. , 2012) Curator's comment: 配列は[H6D577]と全く同じ。株違い。 monC gene-based hybridisation probeを使って、Streptomyces albus DSM 41398からsalinomycin(sal)生合成gene clusterを同定。 salAIX (2312aa): polyketide synthase KS, AT, KR, ACP, KSX 構造上必要なmodule 14のDH domainがない。 C末に普通でない追加のKS様domainをfusionしている。このdomain KSXのactive siteは保存されており、SalXのPCP domainへpolyketide鎖を移すと考えられている。
- slnBI (Salino3_00220, JN033543 92379-92765, +): putative cyclase. tetrahydropyran ring; 3.4 other modification
  note: SlnBI
  PMID 22156425: Cloning and characterization of the polyether salinomycin biosynthesis gene cluster of Streptomyces albus XM211. (Appl Environ Microbiol. , 2012) Curator's comment: polyetherに特異的なepoxidaseの配列に基づいた縮重プライマーを用いてStreptomyces albus XM211からsalinomycin(sln)生合成gene clusterを同定。 SlnBI (128aa) : Epoxide hydrolase polyether gene clustersにあるepoxide hydrolasesとのalignment結果から、段階的なepoxide openingと引き続く環化で重大な役割をするとlsd19で証明されている酸性残基ペア(D38-E65)のうち、glutamic acidがisoleucineに置換されていることが明らかになった。 遺伝子置換によるslnBI mutantは、salinomycin収量がwildの5%以下にまで減った。 他に候補がないこともふまえ、thioesterase活性を持つ可能性のある酵素としてSlnBI を挙げている。 Related Reference ACC H1ZZU2 NITE Salino_01000 PmId PMID 22076845: A late-stage intermediate in salinomycin biosynthesis is revealed by specific mutation in the biosynthetic gene cluster. (Chembiochem. , 2012) PMID 26377145: Enzymology of Pyran Ring A Formation in Salinomycin Biosynthesis. (Angew Chem Int Ed Engl. , 2015) Curator's comment: 配列は[H6D578]と全く同じ。株違い。 --- [PMID: 22076845](2012) monC gene-based hybridisation probeを使って、Streptomyces albus DSM 41398からsalinomycin(sal)生合成gene clusterを同定。 salBIII (128aa) : epoxide hydrolase/cyclase 配列解析のみ。 MonB-like epoxide hydrolasesは、他のpolyether gene clusterで1〜2つコードされるのに対し、sal clusterでは3つある。このうちsalBI と salBII を一緒に削除してもsalinomycin産生量に変化なし。 SalBIII がこれらの欠損を代償しているのかは確認されていない。 --- [PMID: 26377145](2015) SalBIII がカルボキシ基寄りのtetrahydropyran環形成を担うことを実験確認している。必須触媒二分子としてAsp38 と Asp104を同定。提唱メカニズムの図では、ACP14に繋がれたまま分子内環化が触媒されている。
- slnDI (Salino3_00230, JN033543 92807-93604, +): putative type II thioesterase. type II thioesterase; 1.4 Other
  note: SlnDI
  PMID 22156425: Cloning and characterization of the polyether salinomycin biosynthesis gene cluster of Streptomyces albus XM211. (Appl Environ Microbiol. , 2012) Curator's comment: polyetherに特異的なepoxidaseの配列に基づいた縮重プライマーを用いてStreptomyces albus XM211からsalinomycin(sln)生合成gene clusterを同定。 SlnDI (265aa) : Thioesterase 置換によるslnDI disruption mutantでのsalinomycin産生レベルはwildに似ているが、slnDII disruption mutantでは40-50%減る。 slnDI と slnDII はpolyketide生合成効率を確実にするため、未加工PKS proteinsから伸長できない残基を除去する編集機能を持つと予測される。 Related Reference ACC Q7BUF9 NITE Rifam_00540 PmId PMID 19103602: Structure and functional analysis of RifR, the type II thioesterase from the rifamycin biosynthetic pathway. (J Biol Chem. , 2009) Curator's comment: Blast 22nd, id55%, 3e-68 Amycolatopsis mediterranei_rifR RifR RifRは、acyl-CoAsよりacyl carrier domainのphosphopantetheinyl armからのacyl unitsをhydrolysisをする(Steady-state kinetics)。 helical lidの運動が、RifR active siteへの基質のアクセスを調節する(立体構造解析)。 RifRはCoA基質よりACP基質への反応を好む。これはtype II thioesteraseがcarrier domainsから異常unitsを除くようなhousekeeping functionsをすると考えられていることに一致する。 ACC H1ZZU3 NITE Salino_01010 PmId PMID 22076845: A late-stage intermediate in salinomycin biosynthesis is revealed by specific mutation in the biosynthetic gene cluster. (Chembiochem. , 2012) Curator's comment: 配列は[H6D579]と全く同じ。株違い。 GenBank, UniProtではsalGI と salGII が論文と逆で登録されている。 --- monC gene-based hybridisation probeを使って、Streptomyces albus DSM 41398からsalinomycin(sal)生合成gene clusterを同定。 salGI (265aa) : putative type II thioesterase 配列解析
- slnM (Salino3_00240, JN033543 93645-94460, +): dehydratase. C18-19; 3.4 other modification
  note: SlnM
  PMID 22156425: Cloning and characterization of the polyether salinomycin biosynthesis gene cluster of Streptomyces albus XM211. (Appl Environ Microbiol. , 2012) PMID 26096919: Formation of the Delta(18,19) Double Bond and Bis(spiroacetal) in Salinomycin Is Atypically Catalyzed by SlnM, a Methyltransferase-like Enzyme. (Angew Chem Int Ed Engl. , 2015) Curator's comment: [PMID: 22156425](2012) polyetherに特異的なepoxidaseの配列に基づいた縮重プライマーを用いてStreptomyces albus XM211からsalinomycin(sln)生合成gene clusterを同定。 SlnM (271aa) : O-Methyltransferase 配列解析からO-methyltransferaseであると予測されたが、XM211の発酵抽出物でのLC-MS解析において、メチル化されたsalinomycinは検出されていない。 予備実験として行なった置換によるslnM disruption mutantで、salinomycinのピークは消失し、新しいピークが出現した。この新規派生体の化学構造は未確認。 --- [PMID: 26096919](2015) SlnMは、cofactorとしてプラスに帯電したS-adenosylmethionine (SAM)またはsinefunginを使用して、高度に非定型な様式でC19のspirocyclization-coupled dehydrationを触媒しsalinomycinを得ることを、詳細なin vivo と in vitroの調査から明らかにした。 E. coliでslnMを過剰発現した抽出液を用い、産物蓄積と基質消費を確認している。精製したSlnMを用い、cofactorの確認をしている。 Related Reference ACC H1ZZU4 NITE Salino_01020 PmId PMID 22076845: A late-stage intermediate in salinomycin biosynthesis is revealed by specific mutation in the biosynthetic gene cluster. (Chembiochem. , 2012) PMID 25155178: Site-specific modification of the anticancer and antituberculosis polyether salinomycin by biosynthetic engineering. (Chembiochem. , 2014) Curator's comment: 配列は[H6D580]と全く同じ。株違い。 --- [PMID: 22076845](2012) monC gene-based hybridisation probeを使って、Streptomyces albus DSM 41398からsalinomy
- slnE (Salino3_00250, JN033543 94936-94655, -): putative ferredoxin. 4.5 electron carrier
  note: SlnE
  PMID 22156425: Cloning and characterization of the polyether salinomycin biosynthesis gene cluster of Streptomyces albus XM211. (Appl Environ Microbiol. , 2012) Curator's comment: polyetherに特異的なepoxidaseの配列に基づいた縮重プライマーを用いてStreptomyces albus XM211からsalinomycin(sln)生合成gene clusterを同定。 SlnE (93aa) : Ferredoxin P450 monooxygenase SlnFとferredoxin SlnEはC-20でのhydroxylationを成し遂げるようだ。 しかし、置換によるslnF mutantはsalinomycin産生性を完全に失ったので、SlnFによるhydroxylationは成熟したpolyketide鎖がACPから放出される前に起こるかもしれない。 Related Reference ACC H1ZZU5 NITE Salino_01030 PmId PMID 22076845: A late-stage intermediate in salinomycin biosynthesis is revealed by specific mutation in the biosynthetic gene cluster. (Chembiochem. , 2012) Curator's comment: 配列は[H6D581]と全く同じ。株違い。 monC gene-based hybridisation probeを使って、Streptomyces albus DSM 41398からsalinomycin(sal)生合成gene clusterを同定。 salF (93aa) : ferredoxin 詳細コメントなし。 Family/Domain FD IPR001080 Curator's comment: [IPR001080] 3Fe-4S ferredoxin (Family) function: electron carrier activity, iron ion binding
- slnF (Salino3_00260, JN033543 96156-94933, -): putative cytochrome P450. 3.3 modification reduction
  note: SlnF
  PMID 22156425: Cloning and characterization of the polyether salinomycin biosynthesis gene cluster of Streptomyces albus XM211. (Appl Environ Microbiol. , 2012) Curator's comment: polyetherに特異的なepoxidaseの配列に基づいた縮重プライマーを用いてStreptomyces albus XM211からsalinomycin(sln)生合成gene clusterを同定。 SlnF (407aa) : Cytochrome P450 P450 monooxygenase SlnFとferredoxin SlnEはC-20でのhydroxylationを成し遂げるようだ。 しかし、置換によるslnF mutantはsalinomycin産生性を完全に失ったので、SlnFによるhydroxylationは成熟したpolyketide鎖がACPから放出される前に起こるかもしれない。 Related Reference ACC Q59523 PmId PMID 7808395: Characterization and expression of a P-450-like mycinamicin biosynthesis gene using a novel Micromonospora-Escherichia coli shuttle cosmid vector. (Mol Gen Genet. , 1994) Curator's comment: Blast 11th, id48%, 3e-96 Micromonospora griseorubida_mycG P-450-like protein abstract: 塩基配列と変異の解析から、single P-450-like proteinがhydroxylation and epoxidation 両方の反応を触媒すると示唆される。 ACC Q331R5 PmId PMID 21069297: Identification and characterization of gerPI and gerPII involved in epoxidation and hydroxylation of dihydrochalcolactone in Streptomyces species KCTC 0041BP. (Arch Microbiol. , 2011) Curator's comment: Blast 13th, id47%, 5e-96 Streptomyces sp. KCTC 0041BP_gerPII Cytochrome P-450 dihydrochalcomycin生合成clusterにある3つのCYP450のうち、gerPI, PII の特徴づけ。 gerPI の破壊は主に12,13-de-epoxydihydrochalcomycinを蓄積した。 gerPII の破壊は8-dehydroxy-12,13-de-epoxydihydrochalcomycinを蓄積した。 よって、GerPII がC-8でのhydroxylationを、続いてGerPI がC(12)-C(13) positionでのepoxidationを触媒する。 ACC Q9KHJ7 NITE Enter_00180 P